PHF6 (PHD finger protein 6)
Signalling relations curated in SPIKE. Organism: Homo sapiens.

- Upstream: ATM regulates (effect not stated) PHF6 by phosphorylation [Matsuoka 2007, PMID 17525332]